(3Z)-Phycocyanobilin
KEGG compound C05786

[Properties]
* Formula: C33H38N4O6
* Exact mass: 586.2791
* Mol weight: 586.68

[Reactions]
* (3Z)-Phycocyanobilin <=> (3Z)-Phycoerythrobilin (R04978)
* (3Z)-Phycocyanobilin + Acceptor <=> (3Z)-Phytochromobilin + Reduced acceptor + 2 H+ (R05040)
* Biliverdin + 4 Reduced ferredoxin <=> (3Z)-Phycocyanobilin + 4 Oxidized ferredoxin (R05817, EC 1.3.7.5)

[Pathways]
* Porphyrin metabolism (map00860)
* Biosynthesis of secondary metabolites (map01110)

[Cross-references]
* PubChem: 8081
* ChEBI: 15617
* J-GLOBAL: J2.759.269D
